Pathway figure: Hoxc8-regulated transcriptional network in vivo
Paper: Identification of a Hoxc8-regulated transcriptional network in mouse embryo fibroblast cells. Haiyan Lei, et al. Proc Natl Acad Sci U S A. 2006 Jul 5;103(27):10305-10309. PMC1502453, F5
Text mining of the figure suggests these Homo sapiens genes: CD44, EGFR, EGF, HOXC8, CTNNB1, CDH11, SMAD6, SMAD1, SMAD4
Text mining of the figure suggests these Mus musculus genes: Cd44, Egfr, Egf, Hoxc8, Ctnnb1, Cdh11, Fasl, Smad6, Smad1, Smad4

Caption: The Hoxc8-regulated transcriptional network in vivo. Hoxc8 can regulate the cross-talk between Wnt, BMP, FGF signaling pathway by direct down-regulating Ncam, opn, pedf, and Zac1 and up-regulating Cdh11 in vivo. Direct pathways are indicated by solid lines and arrows, and indirect consequences of pathway activation and inactivation are indicated by dotted lines.
